PdhR regulon
Photobacterium profundum SS9, RegPrecise 3

Biological process: Pyruvate metabolism
Effector: Pyruvate
Regulator family: GntR/Others
Regulator locus tag: PBPRA3197
Regulog: PdhR - Vibrionales
Regulator type: Transcription factor
Regulation mode: repressor
Size: 4 genes in 1 operons
Method: comparative genomics reconstruction; positions are relative to the first gene's start codon

Regulated operons:
- pdhR-aceE-aceF-lpdA. Site: ATTGGTAAGACCAAT at -80 (score 6.2). Genes: pdhR (PBPRA3197): Transcriptional repressor for pyruvate dehydrogenase complex; aceE (PBPRA3196): Pyruvate dehydrogenase E1 component (EC 1.2.4.1); aceF (PBPRA3195): Dihydrolipoamide acetyltransferase component of pyruvate dehydrogenase complex (EC 2.3.1.12); lpdA (PBPRA3194): Dihydrolipoamide dehydrogenase of pyruvate dehydrogenase complex (EC 1.8.1.4).
